Paper: PMC3962149
Pathway figure: Overall regulation mechanism for the main metabolism by enzyme level regulation and transcriptional regulation
